Organism: Mus musculus

Ligands in cell-cell communication lists:
1. Fgf2 (Fibroblast growth factor 2): listed by Baccin 2020, Cain 2020, CellTalkDB, ConnectomeDB2025, LIANA mouse consensus, NicheNet v1, OmniPath ligrecextra, Skelly 2018, Yuzwa 2016; inferred from the human pair; stimulation; Cytokine; secreted ligand; curators' verdict: not expressed; PMID 10911369, 22307630, 15226395, 11889131, 15226297, 8621465, 9012653, 16982797, 8609172, 20382221, 9556568
2. Mdk (Midkine): listed by Baccin 2020, Cain 2020, CellChatDB v2, ConnectomeDB2025, LIANA mouse consensus, NicheNet v1, OmniPath ligrecextra, Skelly 2018; MK signalling; secreted signaling; inferred from the human pair; predicted; GrowthFactor; secreted ligand; curators' verdict: correct; PMID 28356350, 15226297, 8621465, 16713569
3. Rspo3 (R-spondin-3): listed by Baccin 2020, Cain 2020, CellTalkDB, ConnectomeDB2025, LIANA mouse consensus, NicheNet v1, OmniPath ligrecextra, Skelly 2018; inferred from the human pair; predicted; stimulation; secreted ligand; curators' verdict: correct; PMID 21397842, 24275095
4. Adam12 (Disintegrin and metalloproteinase domain-containing protein 12): listed by Cain 2020, CellTalkDB, ConnectomeDB2025, LIANA mouse consensus, NicheNet v1, OmniPath ligrecextra, Skelly 2018; inferred from the human pair; stimulation; PMID 12509413
5. Ccl5 (C-C motif chemokine 5): listed by Baccin 2020, Cain 2020, ConnectomeDB2025, LIANA mouse consensus, NicheNet v1, Skelly 2018, Yuzwa 2016; inferred from the human pair; predicted; Chemokine; secreted ligand; curators' verdict: irrelevant; PMID 14637022
6. Cxcl10 (C-X-C motif chemokine 10): listed by Baccin 2020, Cain 2020, CellTalkDB, ConnectomeDB2025, LIANA mouse consensus, OmniPath ligrecextra, Skelly 2018; Chemokine; secreted ligand; curators' verdict: correct; PMID 20484822
7. Tgm2 (Protein-glutamine gamma-glutamyltransferase 2): listed by Cain 2020, CellTalkDB, ConnectomeDB2025, LIANA mouse consensus, OmniPath ligrecextra, Skelly 2018; PMID 19398782, 23499501
8. Thbs1 (Thrombospondin-1): listed by Baccin 2020, Cain 2020, CellChatDB v2, ConnectomeDB2025, LIANA mouse consensus, Skelly 2018; THBS signalling; ecm-receptor; KEGG: mmu04512; inferred from the human pair; ecm ligand; curators' verdict: correct; PMID 17879962
9. Tnc (Tenascin): listed by Cain 2020, CellChatDB v2, CellTalkDB, LIANA mouse consensus, OmniPath ligrecextra, Skelly 2018; TENASCIN signalling; ecm-receptor; KEGG: mmu04512; stimulation; PMID 11731446, 19723805
10. Cxcl12 (Stromal cell-derived factor 1): listed by Baccin 2020, Cain 2020, LIANA mouse consensus, OmniPath ligrecextra, Skelly 2018; Chemokine; secreted ligand; curators' verdict: correct; PMID 32196115, 19695308
11. Lama1 (Laminin subunit alpha-1): listed by Cain 2020, LIANA mouse consensus, NicheNet v1, OmniPath ligrecextra, Skelly 2018; predicted; PMID 32196115
12. Tfpi (Tissue factor pathway inhibitor): listed by Cain 2020, ConnectomeDB2025, LIANA mouse consensus, OmniPath ligrecextra, Skelly 2018; inferred from the human pair; PMID 8621465, 32196115
13. Fgf6 (Fibroblast growth factor 6): listed by Cain 2020, LIANA mouse consensus, OmniPath ligrecextra, Skelly 2018; PMID 32196115
14. Ptn (Pleiotrophin): listed by CellChatDB v2, CellTalkDB, ConnectomeDB2025, LIANA mouse consensus; PTN signalling; secreted signaling; inferred from the human pair; PMID 28356350, 25620911, 15226297
15. Angptl4 (Angiopoietin-related protein 4): listed by CellChatDB v2, ConnectomeDB2025, LIANA mouse consensus; ANGPTL signalling; secreted signaling; inferred from the human pair; PMID 29017031
16. Fn1 (Fibronectin): listed by CellChatDB v2, ConnectomeDB2025, OmniPath ligrecextra; FN1 signalling; ecm-receptor; KEGG: mmu04512; inferred from the human pair; stimulation; PMID 11731446, 27235146, 23290138
17. Apoe (Apolipoprotein E): listed by CellTalkDB, NicheNet v1; predicted; PMID 24751902
18. Col1a1 (Collagen alpha-1(I) chain): listed by CellChatDB v2, OmniPath ligrecextra; COLLAGEN signalling; ecm-receptor; KEGG: mmu04512; stimulation
19. Col1a2 (Collagen alpha-2(I) chain): listed by CellChatDB v2, OmniPath ligrecextra; COLLAGEN signalling; ecm-receptor; KEGG: mmu04512; stimulation
20. Col2a1 (Collagen alpha-1(II) chain): listed by CellChatDB v2, OmniPath ligrecextra; COLLAGEN signalling; ecm-receptor; KEGG: mmu04512; stimulation
21. Col4a1 (Collagen alpha-1(IV) chain): listed by CellChatDB v2, OmniPath ligrecextra; COLLAGEN signalling; ecm-receptor; KEGG: mmu04512; stimulation
22. Col4a2 (Collagen alpha-2(IV) chain): listed by CellChatDB v2, OmniPath ligrecextra; COLLAGEN signalling; ecm-receptor; KEGG: mmu04512; stimulation
23. Col4a3 (Collagen alpha-3(IV) chain): listed by CellChatDB v2, OmniPath ligrecextra; COLLAGEN signalling; ecm-receptor; KEGG: mmu04512
24. Col4a4 (Collagen alpha-4(IV) chain): listed by CellChatDB v2, OmniPath ligrecextra; COLLAGEN signalling; ecm-receptor; KEGG: mmu04512; stimulation
25. Col6a1 (Collagen alpha-1(VI) chain): listed by CellChatDB v2, OmniPath ligrecextra; COLLAGEN signalling; ecm-receptor; KEGG: mmu04512; stimulation
26. Col6a6 (Collagen alpha-6(VI) chain): listed by CellChatDB v2, OmniPath ligrecextra; COLLAGEN signalling; ecm-receptor; KEGG: mmu04512; stimulation
27. Comp (Cartilage oligomeric matrix protein): listed by CellChatDB v2, OmniPath ligrecextra; THBS signalling; ecm-receptor; KEGG: mmu04512; stimulation
28. Thbs2 (Thrombospondin-2): listed by CellChatDB v2, OmniPath ligrecextra; THBS signalling; ecm-receptor; KEGG: mmu04512; stimulation
29. Thbs3 (Thrombospondin-3): listed by CellChatDB v2, OmniPath ligrecextra; THBS signalling; ecm-receptor; KEGG: mmu04512; stimulation
30. Thbs4 (Thrombospondin-4): listed by CellChatDB v2, OmniPath ligrecextra; THBS signalling; ecm-receptor; KEGG: mmu04512; stimulation
31. Tnn (Tenascin-N): listed by CellChatDB v2, OmniPath ligrecextra; TENASCIN signalling; ecm-receptor; KEGG: mmu04512; stimulation
32. Tnr (Tenascin-R): listed by CellChatDB v2, OmniPath ligrecextra; TENASCIN signalling; ecm-receptor; KEGG: mmu04512; stimulation
33. A0A140T8W1: listed by OmniPath ligrecextra
34. A2ACT7: listed by OmniPath ligrecextra
35. Apoa1 (Apolipoprotein A-I): listed by NicheNet v1; predicted
36. Apob (Apolipoprotein B-100): listed by NicheNet v1; predicted
37. B1AVK5: listed by OmniPath ligrecextra; stimulation
38. Ccn1 (CCN family member 1): listed by ConnectomeDB2025; inferred from the human pair; PMID 16275757
39. Ceacam1 (Cell adhesion molecule CEACAM1): listed by CellTalkDB; PMID 21397842
40. Col4a5 (Collagen alpha-5(IV) chain): listed by CellChatDB v2; COLLAGEN signalling; ecm-receptor; KEGG: mmu04512
41. Col4a6: listed by CellChatDB v2; COLLAGEN signalling; ecm-receptor; KEGG: mmu04512
42. Col6a2 (Collagen alpha-2(VI) chain): listed by CellChatDB v2; COLLAGEN signalling; ecm-receptor; KEGG: mmu04512
43. Col6a3: listed by CellChatDB v2; COLLAGEN signalling; ecm-receptor; KEGG: mmu04512
44. Col6a4 (Collagen alpha-4(VI) chain): listed by CellChatDB v2; COLLAGEN signalling; ecm-receptor; KEGG: mmu04512
45. Col6a5 (Collagen alpha-5(VI) chain): listed by CellChatDB v2; COLLAGEN signalling; ecm-receptor; KEGG: mmu04512
46. Col9a1 (Collagen alpha-1(IX) chain): listed by CellChatDB v2; COLLAGEN signalling; ecm-receptor; KEGG: mmu04512
47. Col9a2 (Collagen alpha-2(IX) chain): listed by CellChatDB v2; COLLAGEN signalling; ecm-receptor; KEGG: mmu04512
48. Col9a3: listed by CellChatDB v2; COLLAGEN signalling; ecm-receptor; KEGG: mmu04512
49. Cyr61: listed by Baccin 2020; ecm ligand; curators' verdict: correct; PMID 16275757
50. D3YWD1: listed by OmniPath ligrecextra; stimulation
51. D3Z7D5: listed by OmniPath ligrecextra; stimulation
52. Fgf1 (Fibroblast growth factor 1): listed by NicheNet v1; predicted
53. G3X995: listed by OmniPath ligrecextra
54. I7HJR1: listed by OmniPath ligrecextra
55. Lama3 (Laminin subunit alpha-3): listed by ConnectomeDB2025; inferred from the human pair; PMID 11373281
56. Pecam1 (Platelet endothelial cell adhesion molecule): listed by NicheNet v1; predicted
57. Q63ZW6: listed by OmniPath ligrecextra
58. Q80YQ1: listed by OmniPath ligrecextra; stimulation; PMID 32196115, 17879962
59. Rspo2 (R-spondin-2): listed by NicheNet v1; predicted
60. Tgfb3 (Transforming growth factor beta-3 proprotein): listed by NicheNet v1; predicted
61. Thy1 (Thy-1 membrane glycoprotein): listed by ConnectomeDB2025; inferred from the human pair; PMID 25216363
62. Tnxb: listed by CellChatDB v2; TENASCIN signalling; ecm-receptor; KEGG: mmu04512
63. Vtn (Vitronectin): listed by NicheNet v1; predicted

Receptor: Sdc4
Protein name: Syndecan-4